Reaction: alpha,alpha-trehalose [side 1] + H(+) [side 2] + N(pros)-phospho-L-histidine residue [side 2] = alpha,alpha-trehalose 6-phosphate [side 2] + Protein-Histidines [side 2]
Mass and charge balanced. Transport between compartments.
Compounds:
- alpha,alpha-trehalose (MNXM1364185; chebi:16551), C12H22O11, charge 0, SMILES OC[C@H]1O[C@H](O[C@H]2O[C@H](CO)[C@@H](O)[C@H](O)[C@H]2O)[C@H](O)[C@@H](O)[C@@H]1O
- H(+) (MNXM1; mnx:PROTON), H, charge 1, SMILES [H+]
- N(pros)-phospho-L-histidine residue (MNXM726468; chebi:64837), C6H6N3O4P*2, charge -2, SMILES [*]N[C@@H](CC1=CN=CN1P(=O)([O-])[O-])C([*])=O
- alpha,alpha-trehalose 6-phosphate (MNXM448; chebi:58429), C12H21O14P, charge -2, SMILES O=P([O-])([O-])OC[C@H]1O[C@H](O[C@H]2O[C@H](CO)[C@@H](O)[C@H](O)[C@H]2O)[C@H](O)[C@@H](O)[C@@H]1O
- Protein-Histidines (MNXM680853; seedM:cpd27934), C6H8N3O*2, charge 1, SMILES [*][NH2+][C@@H](CC1=CNC=N1)C([*])=O

The same reaction in each source database:
- ModelSEED: TRHL [outside] + PTSH-PHOSPHORYLATED [inside] = Trehalose 6-phosphate [inside] + Protein-Histidines [inside]

Names: protein-N(pi)-phosphohistidine--trehalose phosphotransferase
EC numbers: 2.7.1.201 (protein-N(pi)-phosphohistidine--trehalose phosphotransferase)
Source identifiers: ModelSEED rxn41008
MetaNetX MNXR183801
